Operon: ameF
Species: Escherichia coli K-12 MG1655
Database: RegulonDB 14.5
Location: 2911051-2911450, forward strand
Promoter sequences: the transcription start is the capital letter

Genes in order:
1. ameF (b4844): small antisense RNA aMEF

Transcription units:
- ameF, from promoter ameFp, start 0 from ameF, sequence aggacaacagctggacgatgtccagcttgctcgctaccttttgtcgggtcaaaatcaaccCaaatcagatcgcccatatcg. Unrated evidence, PMID 35012340.
